# HTR1A
Type: protein
Organism: Homo sapiens
Identifier: P08908
Protein name: 5-hydroxytryptamine receptor 1A

Targets:
- HTR1A up-regulates the activity of GNA14 by binding. PMID 35302493, PMID 31160049
- HTR1A up-regulates the activity of GNA15 by binding. PMID 37742189, PMID 35302493
- HTR1A up-regulates the activity of GNAI1 by binding. PMID 31160049, PMID 35302493
- HTR1A up-regulates the activity of GNAI2 by binding. PMID 35302493
- HTR1A up-regulates the activity of GNAI3 by binding. PMID 31160049
- HTR1A up-regulates the activity of GNAO1 by binding. PMID 31160049, PMID 37742189, PMID 35302493
- HTR1A up-regulates the activity of GNAQ by binding. PMID 31160049
- HTR1A up-regulates the activity of GNAZ by binding. PMID 35302493